LexA regulon
Rhodobacterales bacterium HTCC2654, RegPrecise 3

Biological process: SOS response
Effector: DNA damage
Regulator family: LexA
Regulator locus tag: RB2654_04726
Regulog: LexA - Rhodobacterales
Regulator type: Transcription factor
Regulation mode: repressor
Size: 11 genes in 9 operons
Method: comparative genomics reconstruction; positions are relative to the first gene's start codon

Regulated operons:
Operon dnaE2
  Site: GAACAAAACGTGAAT at -28 (score 0.3)
  dnaE2 (RB2654_12554): DNA polymerase III alpha subunit (EC 2.7.7.7)
Operon uvrD
  Site: GAACATACCCTGAAC at -111 (score 1.3)
  uvrD (RB2654_21543): ATP-dependent DNA helicase II
Operon imuB
  Site: GAACATTAAGTGAAC at -37 (score 1.7)
  imuB (RB2654_16956): DNA polymerase-like protein PA0670
Operon lexA
  Site: ACACGAAACGAGAAC at -83 (score -0.4)
  lexA (RB2654_04726): SOS-response repressor and protease LexA (EC 3.4.21.88)
Operon recA
  Site: GAACAAGAGGCGAAC at -56 (score 1)
  recA (RB2654_03904): Recombinase A
Operon ruvC-ruvA-ruvB
  Site: GTTCGCGTTTCGTGC at -62 (score 5.2)
  ruvC (RB2654_05712): Crossover junction endodeoxyribonuclease RuvC (EC 3.1.22.4)
  ruvA (RB2654_05707): Holliday junction DNA helicase RuvA
  ruvB (RB2654_05702): Holliday junction DNA helicase RuvB
Operon uvrA
  Site: GTTCACACTTCGTTC at -81 (score 4.9)
  uvrA (RB2654_04776): Excinuclease ABC subunit A
Operon PF04055
  Site: GTTCTACTAATGTTC at -20 (score 4.5)
  PF04055 (RB2654_02045): Radical SAM domain protein
Operon PF06319
  Site: GTTCACGAATTGTTC at -26 (score 4.8)
  PF06319 (RB2654_05485): Transcription elongation factor
